C1orf174 (Homo sapiens): relations recorded in Comparative Toxicogenomics Database
This database curates links between chemicals and genes. Its gene-to-gene pairs are inferred by rule, often only because both genes are linked to the same chemical, so the cited papers may not show a direct effect.

C1orf174 has its state changed by OGA.
C1orf174 is affected by caffeine [PMID 35688186]; coumarin [PMID 35688186]; enzyme inhibitor [PMID 23301498].